Dnah2 (MGI:MGI:107731)
GO-CAM causal activity model. Organism: Mus musculus.

Other statements:
- Dnah2 (located in motile cilium (part of node)) [PMID 10330409]
- Dnah2 (part of inner dynein arm) [PMID 9373155]